Chlorohyssopifolin A
KEGG compound C09359

Properties
* Formula: C19H24Cl2O7
* Exact mass: 434.0899
* Mol weight: 435.29

Classification
* Phytochemical compounds > Terpenoids > Sesquiterpenoids (C15) > Guaianolide

Cross-references
* CAS: 37006-36-3
* PubChem: 11550
* KNApSAcK: C00003230
* NIKKAJI: J18.024F
